References for The Nanoparticle Blockage-enabled Nanopore Gating with Tunable Memory (NpNp) Family (TC 1.D.182)
============================================================

Lu, J., Y. Jiang, P. Yu, W. Jiang, and L. Mao. (2022). Light-Controlled Ionic/Molecular Transport through Solid-State Nanopores and Nanochannels. Chem Asian J 17: e202200158.
Yazbeck, R., Y. Xu, T. Porter, and C. Duan. (2022). Nanoparticle-blockage-enabled rapid and reversible nanopore gating with tunable memory. Proc. Natl. Acad. Sci. USA 119: e2200845119.